Relations of Homo sapiens ZNF561-AS1 in Comparative Toxicogenomics Database, through Pathway Commons

ZNF561-AS1 is affected by cisplatin [PMID 27392435]; sodium arsenite [PMID 34032870]; urethane [PMID 28818685].